MNXR203997: reaction in the MetaNetX namespace

Reaction: 3-Hydroxymorphinan [side 1] = 3-Hydroxymorphinan [side 2]
Mass and charge balanced. Transport between compartments.

The same reaction in each source database:
- VMH 3OH_MXNte: 3-Hydroxymorphinan [cytosol] => 3-Hydroxymorphinan [extracellular]
- VMH 3OH_MXNtepp: 3-Hydroxymorphinan [cytosol] => 3-Hydroxymorphinan [periplasm]
- VMH 3OH_MXNtex: 3-Hydroxymorphinan [extracellular] => 3-Hydroxymorphinan [periplasm]
